Possible Homo sapiens genes, matched automatically to the figure's text: BMP7, HAMP, GDF7, BMP8A, BMP5, BMP15, BMP4, BMP3, BMP8B, BMP10, GDF3, GDF1, BMP6, GDF5, BMP2, GDF2, BMP1, GDF6

Caption: Matriptase-2 prevents hepcidin overexpression by degrading hemojuvelin (HJV), which acts as a co-receptor for BMP to promote Hamp gene expression (panel A). In matriptase-2 deficiency (panel B), high levels of HJV enhances the BMP signaling pathway, leading to overexpression of hepcidin. Hepcidin inhibits iron absorption, release and recycling, thereby causing IRIDA.
Paper: Iron-Refractory Iron Deficiency Anemia: New Molecular Mechanisms. Yujie Cui, et al. Kidney Int. ;76(11):1137-1141. PMC2869468, Figure 3
Pathway figure: Iron-Refractory Iron Deficiency Anemia: New Molecular Mechanisms
